gibberellin biosynthesis II (early C-3 hydroxylation)

Organism: Arabidopsis thaliana
Source: AraCyc PMN 17

Reactions in order:
1. gibberellin A12 + 2-oxoglutarate + dioxygen => gibberellin A14 + succinate + CO2 (EC 1.14.11; RXN-6544)
   no enzyme is linked to this step in the database
2. gibberellin A14 + dioxygen + 2-oxoglutarate => gibberellin A37 + CO2 + succinate (EC 1.14.11; RXN-7589)
   enzyme: gibberellin 20-oxidase, encoded by GA20ox1 (AT4G25420); evidence: PMID 7630935, 2236013. Note: The isoform GA20OX1 of Arabidopsis thaliana gibberellin 20-oxidase (GA 20-oxidase) was expressed in E. coli. The bacterial cell lysate containing the recombinant GA 20-oxidase could convert GA12 mostly into GA15 and GA9 although GA24, as well as trace amounts of GA25. Additionally, GA20X1 was able to use GA53 as substrate albeit with lesser efficiency [PMID 7630935]. Nonetheless when GA53 was used as substrate, only GA44 was detected as a product of the reaction. This is in contrast to the activity of Pisum sativum gibberellin 20-oxidase, which could convert GA53 into several gibberellins of the early 13-hydroxylation branch of the gibberellin biosynthesis pathway. At the time of this review, this enzyme has not been further characterized.
3. gibberellin A15 (open lactone form) + 2-oxoglutarate + dioxygen => gibberellin A37 + succinate + CO2 (EC 1.14.11; RXN-6522)
   enzyme: gibberellin 3-oxidase, encoded by GA3ox1 (AT1G15550); evidence: PMID 2236013, 9625708. Note: The GA4 gene was isolated from floral apices of the ga1-2 mutant of Arabidopsis thaliana L. Heynh. This gene was shown to encode a gibberellin 3β-hydroxylase (GA3OX). The recombinant GA 3β-oxidase was expressed in E. coli, the bacterial cell lysates of which was used to assess the conversion efficiency of the protein towards a number of radiolabeled gibberellins (GAs) [PMID 9625708]. Of the various GAs tested GA9 was the preferred substrate, which is consistent with the predominance of non-13-hydroxylated GAs in Arabidopsis. GA3OX was also shown to efficiently convert GA20 and to a lesser extent GA15, GA24 and GA44 [PMID 9625708]. Interestingly, the closed lactone form of GA15 was hydroxylated almost as efficiently as GA20 (see reaction gibberellin A15 (closed lactone form) + dioxygen + 2-oxoglutarate => gibberellin A37 (closed lactone form) + succinate + CO2), while the open lactone was a poor substrate [PMID 9625708]. In general, C19-GAs are much better substrates for GA3OX than C19-GAs.
4. gibberellin A37 + 2-oxoglutarate + dioxygen => gibberellin A36 + succinate + CO2 + H2O (EC 1.14.20; RXN-7590)
   no enzyme is linked to this step in the database
   follows step 2
5. gibberellin A36 + dioxygen + 2-oxoglutarate + NADP+ => gibberellin A4 + succinate + 2 CO2 + NADPH (EC 1.14.11; RXN-7591)
   enzyme: gibberellin 20-oxidase, encoded by GA20ox1 (AT4G25420); evidence: PMID 7630935, 2236013. Note: The isoform GA20OX1 of Arabidopsis thaliana gibberellin 20-oxidase (GA 20-oxidase) was expressed in E. coli. The bacterial cell lysate containing the recombinant GA 20-oxidase could convert GA12 mostly into GA15 and GA9 although GA24, as well as trace amounts of GA25. Additionally, GA20X1 was able to use GA53 as substrate albeit with lesser efficiency [PMID 7630935]. Nonetheless when GA53 was used as substrate, only GA44 was detected as a product of the reaction. This is in contrast to the activity of Pisum sativum gibberellin 20-oxidase, which could convert GA53 into several gibberellins of the early 13-hydroxylation branch of the gibberellin biosynthesis pathway. At the time of this review, this enzyme has not been further characterized.

Genes (2): GA20OX1, GA3OX1

Identifier: PWY-5036
Pathway class: Gibberellin biosynthesis
Linked pathways: gibberellin A15 (open lactone form) -> gibberellin biosynthesis I (non C-3, non C-13 hydroxylation); gibberellin A12 -> gibberellin A₁₂ biosynthesis
References: PMID 2236013, 5638147, 12475622

Summary:
Supporting evidence for this pathway in Arabidopsis thaliana col: Enzyme(s) that catalyzes one or more of the key reactions in this pathway were predicted in Arabidopsis thaliana col. Summary from MetaCyc: General Background At the time of this review, 136 fully characterized gibberellins (starting with GA1 [PMID 5638147]) have been identified in more than a hundred vascular plant species, seven bacteria and seven fungi [PMID 11986764]. Of these gibberellins only a few have biological activity. Many of the GAs identified early in the history of the discovery of these hormones are the ones which possess the highest biological activity. These include GA1, GA3, GA4, GA5, GA6 and GA7. GA1 is the most active GA for stem elongation in Zea mays and Pisum sativum, while GA4 is the most active GA in Cucurbitaceae and in Arabidopsis thaliana. GA3 (gibberellic acid), on the other hand, has been identified in more than 40 plants and is the major GA in the fungus Gibberella fujikuroi. GA3 is used commercially to promote seed germination, stem elongation and fruit growth. In Lolium, GA5 and GA6 have been shown to enhance flowering, whilst GA1 and GA4 enhanced stem elongation [PMID 12475622]. Gibberellins are diterpenes which, in higher plants, are synthesized in the plastids from glyceraldehyde-3-phosphate and pyruvate via the isopentenyl diphosphate (IPP). They all have either 19 or 20 carbon units grouped into either four or five ring systems (see gibberellin A12 and gibberellin A9, respectively). The fifth ring is a lactone ring. GAs containing a tetracyclic ent-gibberellane structure (gibberellin A12) are called C20-GAs, whereas GAs containing a pentacyclic 20-nor-ent-gibberellane structure (gibberellin A9) are called C19-GAs. C20-GAs do not usually have biological activity but can be metabolized to active C19-GAs (note that not all C19-GAs are bioactive). Gibberellins are believed to be synthesized in young tissues of the shoot and also the developing seed. It is uncertain whether young root tissues also produce gibberellins. There is also some evidence that leaves may be the source of some biosynthesis. Active gibberellins show many physiological effects, each depending on the type of gibberellin present as well as the species of plant. Some of the physiological processes stimulated by gibberellins are: i) stimulation of stem elongation by stimulating cell division and elongation, ii) stimulation of bolting/flowering in response to long days, iii) interruption of seed dormancy in plants requiring stratification or light to induce germination, iv) stimulation of enzyme production (α-amylases) in germinating cereal grains for mobilization of seed reserves, v) induction of maleness in dioecious flowers (sex expression), vi) parthenocarpic (seedless) fruit development, and vii) delay of senescence in leaves and citrus fruits. Certain commercial chemicals which are used to stunt growth do so in part because they block the synthesis of gibberellins. Some of these chemicals are phosphon D, AMO-1618, cycocel, ancymidol and paclobutrazol (more inhibitors of GA biosynthesis can be found in ). During active growth, the plant will maintain gibberellin homeostasis by metabolizing most gibberellins by rapid hydroxylation to inactive conjugates. Active gibberellin A3 is degraded much slower which helps to explain the symptoms observed in the disease bakanae caused by the rice pathogen Gibberella fujikuroi. This pathogen produces large amounts of GA3 which it secretes. Inactive conjugates might be stored or translocated via the phloem and xylem before their release (activation) at the proper time and in the proper tissue. About This Pathway GA12, the first true gibberellin is synthesized in plastids (see gibberellin A₁₂ biosynthesis). It is then further oxidized in the cytosol to a wide range of gibberellins. Depending on the sequence of hydroxylation at the 3β- and 13-positions, parallel pathways branch from GA12 to the C19-GAs, the number and prevalence of these branch pathways varying from species to species. The presence of the early C3-hydroxylation branch pathway, a pathway originating from GA12 and leading to the hydroxylated C19 GA4 via formation of GA14 has been demonstrated in particular in the developing seedlings and endosperm of the pumpkin Cucurbita maxima [PMID 6126862, 9286114]. It was also shown that GA15 could be the subject of C3-hydroxylation, thereby linking the C-3 hydroxylation pathway to the gibberellin biosynthesis I (non C-3, non C-13 hydroxylation). Enzymes: The reactions of this pathway are catalyzed by 2-oxoglutarate-dependent dioxygenases. The first enzyme, gibberellin 3β-hydroxylase catalyzes the hydroxylation of the C-3 carbon of GA12 or GA15. These enzymes generally have broad spectrum of substrates and do not therefore specifically catalyze the early C-3 hydroxylation but also the 3β-hydroxylation reactions of late C-3 hydroxylation pathways. (Note: one pumpkin enzyme encoded by G-9087, however, was shown to specifically catalyze the late C-3 hydroxylation of GA9 to GA4). Gibberellin 20-oxidase, catalyzes the removal of C-20, thereby forming the C19-skeleton in GA4. This enzyme performs the sequential oxidation of C-20 to the alcohol and aldehyde, followed by the removal of the C atom through formation of the 4, 10-lactone ring. The alcohol intermediates (GA15 and GA37) must be in their open lactone form (free alcohol) to be catalyzed by the enzyme. Those gibberellins are however extracted from plants in their closed δ-lactone form (gibberellin A15 (closed lactone form) and gibberellin A37 (closed lactone form)) which is no longer oxidized by GA20-oxidases. Although it is not certain whether this form occurs naturally in planta or is an artifact of the extraction procedure, it is interesting to note that spinach cell-free extracts contain an enzyme able to catalyze the conversion of the δ-lactone form to some free alcohol forms.
